ERBIN (erbb2 interacting protein)
Signalling relations curated in SPIKE. Organism: Homo sapiens.

- Upstream: MIR429 inhibits (-) ERBIN. Luciferase activity assay [Hyun 2009, PMID 20005803]
- Upstream: MIR200B inhibits (-) ERBIN. Luciferase activity assay [Hyun 2009, PMID 20005803]
- Upstream: MIR200A inhibits (-) ERBIN. Luciferase activity assay [Hyun 2009, PMID 20005803]
- Upstream: MIR141 inhibits (-) ERBIN. Luciferase activity assay [Hyun 2009, PMID 20005803]
- Interacts with: SHOC2 (Y2H) [PMID 16301319, 17145710]; PKP4 [PMID 12047349]; ZFYVE9 (Y2H) [PMID 15231748]; GRB2 [PMID 17474147]; SMAD4 [PMID 12650946]; SMAD3 [PMID 12650946]; SMAD2 [PMID 12650946]; SMAD7 [PMID 12650946]; CTNNB1 [PMID 12047349]; ITGB4 (IP) [PMID 16713569]; NCK1 [PMID 17474147]; APC (Y2H) [PMID 20936779]; MTTP [PMID 17474147]; SLK [PMID 17474147]; USP7 (Y2H) [PMID 16713569]